Category: Cytosol;Principal piece
Organism: Homo sapiens
Source: HPA subcellular, additional location

Members (5):
ABCC8, AKAP3, CATSPERZ, CLIP1, ENKUR